An enzyme class
Reactions measured:
- 2 H+ + L-Valine + 2 NADPH + 2 O2 <-> 3 H2O + 2 NADP+ + CO2 + 2-Methylpropanal oxime
- 2 H+ + L-Isoleucine + 2 NADPH + 2 O2 <-> 3 H2O + 2 NADP+ + CO2 + N-Hydroxy-L-isoleucine

EC 1.14.14.38, valine N-monooxygenase (SABIO-RK enzyme)
Other names: L-valine,NADPH:oxygen oxidoreductase (N-hydroxylating); CYP79D1; CYP79D2
Class: Oxidoreductases > Acting on paired donors with incorporation of molecular oxygen > With reduced flavin or flavoprotein as one donor, and incorporation of one atom of oxygen